How the VEGF-A signaling pathway is linked to its main biological functions.Notes: VEGF-A can bind VEGFR-2 dimer
Molecularly targeted drugs for metastatic colorectal cancer. Ying-dong Cheng, et al. Drug Des Devel Ther. 2013;7:1315-1322. PMC3817019, F1

Schematic representation of how the VEGF-A signaling pathway is linked to its main biological functions.Notes: VEGF-A can bind VEGFR-2 dimer. NRP-1 and -2 are co-receptors that stabilize the VEGFR-2 dimer. Upon ligand binding to VEGFR-2 dimer, several signaling pathways can be activated, affecting diverse biological processes in endothelial and cancer cells. Anti-VEGF-A mAbs, such as bevacizumab or the fusion protein aflibercept, can bind to VEGF-A and block its function.Abbreviations: mAb, monoclonal antibody; NRP, neuropilin; VEGF, vascular endothelial growth factor; VEGFR, VEGF receptor; PKC, protein kinase C; PLC, phospholipase C; FAK, focal adhesion protein; TSAd-Src, T cell-specific adaptor protein containing an Src homology.

Possible Homo sapiens genes, matched automatically to the figure's text: VEGFA, NRP1, NRP2, PLCG1, AKT1
